EC 3.1.4.4, phospholipase D (SABIO-RK enzyme)
Other names: phosphatidylcholine phosphatidohydrolase; lipophosphodiesterase II; lecithinase D; choline phosphatase
Class: Hydrolases > Acting on ester bonds > Phosphoric diester hydrolases

Reactions measured:
- H2O + Phosphatidylcholine <-> Choline + 1,2-Diacyl-sn-glycerol 3-phosphate
- H2O + Phosphatidylethanolamine <-> Ethanolamine + 1,2-Diacyl-sn-glycerol 3-phosphate
- H2O + 4-Nitrophenyl phosphate <-> Phosphate + p-Nitrophenol
- H2O + Bis-4-nitrophenyl phosphate <-> 4-Nitrophenyl phosphate + p-Nitrophenol
- H2O + 4-Nitrophenyl phosphocholine <-> 4-Nitrophenyl phosphate + Choline
- H2O + 1-(1Z-Octadecenyl)-sn-glycero-3-phosphocholine <-> Choline + 1-(1Z-Octadecenyl)-glycero-3-phosphate
- H2O + 1-(1Z-Octadecenyl)-sn-glycero-3-phosphoethanolamine <-> Ethanolamine + 1-(1Z-Octadecenyl)-glycero-3-phosphate